PRRX2 (paired related homeobox 2)
Homo sapiens, CollecTRI

Content: signed transcription factor to target gene interactions collected from curated and text-mined resources

Targets with no sign in the literature, counted as activated by default (2):
- FSHB (follicle stimulating hormone subunit beta): ExTRI; PMID 19550106
- TNC (tenascin C): ExTRI, NTNU curated; PMID 11244566
